Nos2: innate immunity interactions
Curated in InnateDB. Organism: Mus musculus.

- Actn4 interacts with Nos2 (physical association; Nos2 dna). coimmunoprecipitation, macrophage, ascites, PMID 12960352; affinity chromatography technology, PMID 12960352
- Ahr interacts with Nos2 (physical association; Nos2 dna). chromatin immunoprecipitation assay, microglial cell, cerebral cortex, PMID 25690886
- Complex of 3 interactors (other modification; Nos2 dna). enzymatic reaction, macrophage, ascites, PMID 10356322
- Complex of 3 interactors (physical association; Nos2 dna). electrophoretic mobility supershift assay, microglial cell, PMID 18586011
- Complex of 3 interactors (physical interaction; Nos2 dna). electrophoretic mobility supershift assay, macrophage, ascites, PMID 10356322
- Complex of 3 interactors (transcriptional regulation; Nos2 dna). electrophoretic mobility supershift assay, macrophage, bone marrow, PMID 12429737
- Complex of 4 interactors (other modification; Nos2 dna). electrophoretic mobility supershift assay, macrophage, ascites, PMID 10356322
- Complex of 4 interactors (physical interaction; Nos2 dna). electrophoretic mobility supershift assay, macrophage, ascites, PMID 10356322
- Coro2a interacts with Nos2 (transcriptional regulation; Nos2 dna). chromatin immunoprecipitation assay, macrophage, bone marrow, PMID 21331046
- Creb1 interacts with Nos2 (physical association; Nos2 dna). electrophoretic mobility supershift assay, microglial cell, PMID 18586011
- Elavl1 interacts with Nos2 (transcriptional regulation; Nos2 dna). coimmunoprecipitation, skeletal muscle myoblast, myoblast cell line, PMID 16024790; electrophoretic mobility supershift assay, skeletal muscle myoblast, myoblast cell line, PMID 16024790
- Ep300 interacts with Nos2 (physical association; Nos2 dna). affinity chromatography technology, macrophage, ascites, PMID 17041221
- Hif1a interacts with Nos2 (physical association; Nos2 dna). chromatin immunoprecipitation assay, dendritic cell, PMID 21685248
- Ikzf1 interacts with Nos2 (physical association; Nos2 dna). chromatin immunoprecipitation assays, macrophage, ascites, PMID 18818879
- Irf1 interacts with Nos2 (physical association; Irf1 dna, Nos2 dna). electrophoretic mobility shift assay, macrophage, ascites, PMID 12902503; unspecified method, PMID 8649986; unspecified method, PMID 15063806; electrophoretic mobility supershift assay, macrophage, ascites, PMID 19556165; electrophoretic mobility supershift assay, macrophage, ascites, PMID 10975815; electrophoretic mobility supershift assay, macrophage, ascites, PMID 10882409; electrophoretic mobility supershift assay, microglial cell, cerebral cortex, PMID 12754213
- Irf1 interacts with Nos2 (physical association; Nos2 dna). electrophoretic mobility shift assay, macrophage, ascites, PMID 12902503; unspecified method, PMID 8649986; unspecified method, PMID 15063806; electrophoretic mobility supershift assay, macrophage, ascites, PMID 19556165; electrophoretic mobility supershift assay, macrophage, ascites, PMID 10975815; electrophoretic mobility supershift assay, macrophage, ascites, PMID 10882409; electrophoretic mobility supershift assay, microglial cell, cerebral cortex, PMID 12754213
- Irf8 physically interacts with Nos2 (physical interaction; Nos2 dna). electrophoretic mobility supershift assay, macrophage, ascites, PMID 12429737; chromatin immunoprecipitation assays, macrophage, ascites, PMID 12429737
- Jun interacts with Nos2 (physical association; Nos2 dna). chromatin immunoprecipitation assays, macrophage, PMID 19299558; electrophoretic mobility supershift assay, microglial cell, PMID 18586011; chromatin immunoprecipitation assay, liver, PMID 17940019; chromatin immunoprecipitation assay, macrophage, bone marrow, PMID 21331046
- Kalrn interacts with Nos2 (physical association; Nos2 dna). coimmunoprecipitation, brain, PMID 14510776
- Ncor1 interacts with Nos2 (physical association; Nos2 dna). chromatin immunoprecipitation assays, macrophage, PMID 19299558
- Ncor2 interacts with Nos2 (physical association; Nos2 dna). chromatin immunoprecipitation assay, microglial cell, brain, PMID 25858541
- Nfkb1 interacts with Nos2 (physical association; Nos2 dna). chromatin immunoprecipitation assays, macrophage, ascites, PMID 19662631; electrophoretic mobility supershift assay, macrophage, ascites, PMID 19556165; electrophoretic mobility supershift assay, mesangial cell, renal glomerulus, PMID 12138131; affinity chromatography technology, macrophage, ascites, PMID 17041221
- Nfkb1 physically interacts with Nos2 (physical interaction; Nos2 as promoter; Nos2 dna). electrophoretic mobility supershift assay, macrophage, ascites, PMID 12595462
- Nos2 interacts with Cebpb (physical association; Nos2 dna). electrophoretic mobility shift assay, macrophage, ascites, PMID 12902503; unspecified method, PMID 8649986; electrophoretic mobility supershift assay, microglial cell, PMID 18586011
- Nos2 interacts with Rac1 (physical association; Nos2 dna). pull down, macrophage, ascites, PMID 11457725
- Nos2 interacts with Stat3 (physical association; Nos2 dna). chromatin immunoprecipitation assay, macrophage, ascites, PMID 19963059
- Notch1 interacts with Nos2 (physical association; Nos2 dna). chromatin immunoprecipitation assays, macrophage, ascites, PMID 19662631
- Nr4a2 interacts with Nos2 (physical association; Nos2 dna). chromatin immunoprecipitation assay, microglial cell, brain, PMID 25858541
- Nrip1 interacts with Nos2 (physical association; Nos2 dna). chromatin immunoprecipitation assay, monocyte, ascites, PMID 22388040
- PDZK1 interacts with Nos2 (physical association; Nos2 dna). pull down, epithelial cell of lung, lung adenocarcinoma cell line, PMID 17507652; coimmunoprecipitation, epithelial cell of lung, lung adenocarcinoma cell line, PMID 17507652
- Pou2f2 interacts with Nos2 (physical association; Nos2 dna). chromatin immunoprecipitation assay, macrophage, ascites, PMID 21114628
- Ppp2ca interacts with Nos2 (physical association; Nos2 dna). coimmunoprecipitation, macrophage, ascites, PMID 20100830
- Rac2 interacts with Nos2 (physical association; Nos2 dna). two hybrid, PMID 11457725; coimmunoprecipitation, macrophage, ascites, PMID 11457725; pull down, macrophage, ascites, PMID 11457725
- Rcor2 interacts with Nos2 (physical association; Nos2 dna). chromatin immunoprecipitation assay, microglial cell, brain, PMID 25858541
- Rel interacts with Nos2 (physical association; Nos2 dna). chromatin immunoprecipitation assays, macrophage, bone marrow, PMID 15858576
- Rela interacts with Nos2 (physical association; Nos2 dna). chromatin immunoprecipitation assays, macrophage, bone marrow, PMID 15858576; chromatin immunoprecipitation assays, macrophage, ascites, PMID 19662631; electrophoretic mobility supershift assay, mesangial cell, renal glomerulus, PMID 12138131; chromatin immunoprecipitation assay, macrophage, ascites, PMID 17720813; affinity chromatography technology, macrophage, ascites, PMID 17041221; chromatin immunoprecipitation assay, dendritic cell, PMID 15930494; chromatin immunoprecipitation assay, monocyte, ascites, PMID 22388040; chromatin immunoprecipitation assay, macrophage, peritoneal macrophage, PMID 24098117; chromatin immunoprecipitation assay, microglial cell, cerebral cortex, PMID 25690886; chromatin immunoprecipitation assay, microglial cell, brain, PMID 25858541
- Senp3 interacts with Nos2 (physical association; Nos2 dna). chromatin immunoprecipitation assay, macrophage, bone marrow, PMID 21331046
- Stat1 interacts with Nos2 (physical association; Nos2 dna). electrophoretic mobility shift assay, macrophage, ascites, PMID 12902503; unspecified method, PMID 8649986; unspecified method, PMID 8995425; electrophoretic mobility supershift assay, macrophage, ascites, PMID 10882409
- Vcp interacts with Nos2 (physical association; Nos2 dna). coimmunoprecipitation, macrophage, bone marrow, PMID 20100830